EC 1.1.1.362: aklaviketone reductase (BRENDA)
Reaction: aklavinone + NADP+ = aklaviketone + NADPH + H+
Class: Oxidoreductases > Acting on the CH-OH group of donors > With NAD+ or NADP+ as acceptor
Synonyms: DauE
BRENDA pathways: aclacinomycin biosynthesis
KEGG pathways: Biosynthesis of secondary metabolites; Biosynthesis of type II polyketide products
MetaCyc pathways: aclacinomycin biosynthesis; daunorubicin biosynthesis

Protein in Streptomyces sp.: dauE (Q53882) [Dickens 1996]
Natural substrates and products in Streptomyces sp.: aklaviketone + NADPH + H+ -> aklavinone + NADP+ (the enzyme is involved in the biosynthesis of the anthracyclins aclacinomycin and daunomycin. Aklavinone is the last intermediate common to both aclacinomycin and daunomycin biosynthesis) [Dickens 1996]
Substrates and products in Streptomyces sp.: 7-oxodaunomycinone + NADPH + H+ -> daunomycinone + NADP+ [Dickens 1996]; aklaviketone + NADPH + H+ -> aklavinone + NADP+ (activity with NADH is 7% of the activity with NADPH) [Dickens 1996]; maggiemycin + NADPH + H+ -> epsilon-rhodomycinone + NADP+ [Dickens 1996]
Cofactors in Streptomyces sp.: NADPH (activity with NADH is 7% of the activity with NADPH) [Dickens 1996]
Function in Streptomyces sp.: physiological function (the enzyme is involved in the biosynthesis of the anthracyclins aclacinomycin and daunomycin) [Dickens 1996]
Subunits in Streptomyces sp.: x * 25632, calculated from sequence [Dickens 1996]
Molecular weight in Streptomyces sp.: 25632 Da (x * 25632, calculated from sequence) [Dickens 1996]
Cloning in Streptomyces sp.: extracts of Streptomyces lividans TK24 containing recombinant DauE catalyzes the NADPH-specific conversion of aklaviketone, maggiemycin, and 7-oxodaunomycinone to aklavinone, epsilon-rhodomycinone, and daunomycinone, respectively [Dickens 1996]
Names used in Streptomyces sp.: DauE [Dickens 1996]

References:
[Dickens 1996] Dickens, M.L.; Ye, J.; Strohl, W.R. Cloning, sequencing, and analysis of aklaviketone reductase from Streptomyces sp. strain C5 (1996), J. Bacteriol., 178, 3384-3388.